Pathway: adenosylcobalamin biosynthesis
Organism: Pseudomonas aeruginosa (strain UCBPP-PA14)

Class: Cofactor biosynthesis

Member: Cobyric acid synthase, gene cobQ (PA14_47690), UniProt Q02JB8
  Function: Catalyzes amidations at positions B, D, E, and G on adenosylcobyrinic A,C-diamide. NH(2) groups are provided by glutamine, and one molecule of ATP is hydrogenolyzed for each amidation.
  Evidence for the pathway: by sequence model

Sub-pathway: precorrin-2 from uroporphyrinogen III
Step 1 of 1: Siroheme synthase, gene cysG (PA14_30340), UniProt Q02NA3, EC 2.1.1.107, 1.3.1.76, 4.99.1.4
  uroporphyrinogen III + 2 S-adenosyl-L-methionine = precorrin-2 + 2 S-adenosyl-L-homocysteine + H(+) [RHEA:32459]
  precorrin-2 + NAD(+) = sirohydrochlorin + NADH + 2 H(+) [RHEA:15613]
  siroheme + 2 H(+) = sirohydrochlorin + Fe(2+) [RHEA:24360]
  Evidence for the pathway: by sequence model

Sub-pathway: sirohydrochlorin from precorrin-2
Step 1 of 1: Siroheme synthase, gene cysG (PA14_30340), UniProt Q02NA3, EC 2.1.1.107, 1.3.1.76, 4.99.1.4
  uroporphyrinogen III + 2 S-adenosyl-L-methionine = precorrin-2 + 2 S-adenosyl-L-homocysteine + H(+) [RHEA:32459]
  precorrin-2 + NAD(+) = sirohydrochlorin + NADH + 2 H(+) [RHEA:15613]
  siroheme + 2 H(+) = sirohydrochlorin + Fe(2+) [RHEA:24360]
  Evidence for the pathway: by sequence model

Sub-pathway: cob(II)yrinate a,c-diamide from sirohydrochlorin (anaerobic route)
Step 6 of 10: Cobalt-precorrin-5B C(1)-methyltransferase, gene cbiD (PA14_26470), UniProt Q02P70, EC 2.1.1.195
  Co-precorrin-5B + S-adenosyl-L-methionine = Co-precorrin-6A + S-adenosyl-L-homocysteine [RHEA:26285]
  Evidence for the pathway: by sequence model

Sub-pathway: adenosylcobalamin from cob(II)yrinate a,c-diamide
Step 7 of 7: Adenosylcobinamide-GDP ribazoletransferase, gene cobS (PA14_47650), UniProt Q02JC2, EC 2.7.8.26
  alpha-ribazole + adenosylcob(III)inamide-GDP = adenosylcob(III)alamin + GMP + H(+) [RHEA:16049]
  alpha-ribazole 5'-phosphate + adenosylcob(III)inamide-GDP = adenosylcob(III)alamin 5'-phosphate + GMP + H(+) [RHEA:23560]
  Cofactors: Mg(2+)
  Location: Cell inner membrane; Multi-pass membrane protein
  Evidence for the pathway: by sequence model
